Organism: Bos taurus
Type: enzyme
General function: Energy production and conversion
Specific function: Cytochrome c oxidase is the component of the respiratory chain that catalyzes the reduction of oxygen to water. Subunits 1-3 form the functional core of the enzyme complex. Subunit 2 transfers the electrons from cytochrome c via its binuclear copper A center to the bimetallic center of the catalytic subunit 1.

Associated metabolites:
Copper; Heme

Protein: Cytochrome c oxidase subunit 2 (UniProt A1XEF2, BMDBP00043)